ROG1, putative lipase ROG1 (Saccharomyces cerevisiae S288c)
===========================================================

Lipid-related gene in the LIPID MAPS Proteome Database (LMP006915). Gene ID 852733. UniProt P53118.

Synonyms: -
EC Number: 3.1.-.-
Similarity: Belongs to the putative lipase ROG1 family
Similarity: Belongs to the putative lipase ROG1 family. {ECO:0000305}.
GO function: lipase activity (NAS)
GO process: cellular lipid metabolic process (IMP); lipid catabolic process (IEA)
Domains: Alpha/Beta hydrolase fold; Domain of unknown function DUF676, lipase-like; Lipase YDL109c